Pathway: L-threonine biosynthesis
Organism: Pyrococcus abyssi (strain GE5 / Orsay)

Class: Amino-acid biosynthesis

Sub-pathway: L-threonine from L-aspartate
Step 4 of 5: Homoserine kinase, gene thrB (PYRAB10390), UniProt Q9UZV7, EC 2.7.1.39
  L-homoserine + ATP = O-phospho-L-homoserine + ADP + H(+) [RHEA:13985]
  Location: Cytoplasm
  Evidence for the pathway: by sequence model
